Source: MetaCyc pathway diagram

Processes:
1. trp + pyruvate => ala + (indol-3-yl)pyruvate
   catalysed by: tryptophan aminotransferase [cytoplasm]; GRMZM2G127160_P01; GRMZM2G127308_P01; tryptophan—pyruvate aminotransferase
2. NADPH + O2 + H+ + (indol-3-yl)pyruvate => H2O + (indol-3-yl)acetate + NADP+ + CO2
   catalysed by: indole-3-pyruvate monooxygenase YUC2; AT5G25620.2; indole-3-pyruvate monooxygenase

This is the pathway indole-3-acetate biosynthesis I

Identifier: PWYDQC-4
